Organism: Bacillus subtilis 168
Source: DBTBS 4.1
Positions: relative to the transcription start

Activated targets (20):
- ctaA, heme-A synthase: SigA;SigE(?) promoter, site TACATTTTCCAGAAGCCGTCATTCTATTATATTTTTGTGAACAAAAGGCTCTG at -108:-55, Paul S, et al. (2001): GS PE, in-vitro transcription assay; Zhang X & Hulett FM (2000): GS FT DP RG; Sun G, et al. (1996): DB; SigE(?) promoter, site GCAGCAGTATGTTAAGAAGGTGAATATTGTATGAATAAAGCATTA at -2:+43, Zhang X & Hulett FM (2000): GS FT DP RG; Sun G, et al. (1996): DB; ctaBCDEFG ctaB None Positive 1559161..1559191 None TTGGTAAAATTCATAAAAAGTTCACAAATAA Liu X, et al. (1998): DB; Zhang X & Hulett FM (2000): GS FT
Operon cydABCD
  - cydA, cytochrome bb' ubiquinol oxidase (subunit I): SigA promoter, site GCCGACATAAATAAGCAACAAAATAGACAAAAATCCGTCACATAGTGCGG at -107:-58, Puri-Taneja A, et al. (2007): RG FT
Operon narK-fnr
  - fnr, transcriptional regulator of anaerobic metabolism (FNR/CAP family): SigA promoter, site CATTCACAAGATTGTTAG at -62:-44, Nakano MM, et al. (1996): DB RG; Nakano MM, et al. (2001): RG
Operon qcrABC
  - qcrA, menaquinol:cytochrome c oxidoreductase (iron-sulfur subunit): SigA promoter, Sun G, et al. (1996): DB HB
  - qcrB, menaquinol:cytochrome c oxidoreductase (cytochrome b subunit)
  - qcrC, menaquinol:cytochrome c oxidoreductase (cytochrome cc subunit)
- hemZ, coproporphyrinogen III oxidase: SigA promoter, Homuth G, et al. (1999): RG
- hmp: SigA promoter, site ATTGATAATTTTGTGACAACTTTATTAAAGATTCATTTTA at -79:-39, LaCelle M, et al. (1996): DB; Nakano MM, et al. (2000): DP FT GS; Nakano MM, et al. (2001): RG
Operon ldh-lctP
  - ldh: SigA promoter, Cruz Ramos H, et al. (2000): RG DB
Operon nasBCDEF
  - nasD, assimilatory nitrite reductase subunit: site TAAAATTTTTAGAACTTTTCGTATATTTTGTTACATTTTATAAC at -83:-39, Nakano MM, et al. (1998): DB; Nakano MM, et al. (2001): RG
  - nasE, assimilatory nitrite reductase subunit
  - nasF, uroporphyrin-III C-methyltransferase
Operon phoPR
  - phoP, two-component response regulator: Sun G, et al. (1996): DB
  - phoR, two-component sensor histidine kinase
Operon resABCDE
  - resA, extracytoplasmic thioredoxin involved in cytochrome c maturation (lipoprotein): SigA promoter, Sun G, et al. (1996): DB; Nakano MM, et al. (2001): RG
Operon sboAX-albABCDEFG
  - sboA, subtilosin A: SigA promoter, Nakano MM, et al. (2000): DB; Nakano MM, et al. (2001): RG
Operon nrdIEF-ymaB
  - ymaA: SigA promoter, site AAAATATGAATTTTTCATAAAAACGA at -69:-44, Hartig E, et al. (2006): RG DB SDM
  - nrdE, ribonucleoside-diphosphate reductase (major subunit)
  - nrdF, ribonucleoside-diphosphate reductase (minor subunit)
  - ymaB, putative cofactor involved in deoxyribonucleotide synthesis

Regulon: ResD regulon
resD seems to form a two-component signal transduction system with resE and plays a regulatory role in respiration. Interactions with resABCDE operon and ctaA may be indirect
Regulator gene: two-component response regulator (ResD / ResE)
Factor type: LuxR/UhpA
Consensus sequence: ANNTNTTTNNNAAGTGTT
